MNXR134212: reaction in the MetaNetX namespace

Reaction: 2-oxoglutarate (MNXM1368744) + oxaloacetate (MNXM46) + NH4(+) (MNXM729302) = 2 O2 (MNXM735438) + 5-(2'-carboxyethyl)-4,6-dihydroxypicolinate (MNXM737288)
Not balanced or not checked.
EC numbers: 1.13.11.-

The same reaction in each source database:
- ModelSEED rxn00261: NH3 + 2-Oxoglutarate + Oxaloacetate = 2 O2 + 3 H+ + 5-(2'-Carboxyethyl)-4,6-dihydroxypicolinate
